MNXR170432: D-alanine--[D-alanyl-carrier protein] ligase

Reaction: holo-[D-alanyl-carrier protein] (MNXM1090832) + D-alanine (MNXM1105731) + ATP (MNXM3) = D-alanyl-[D-alanyl-carrier protein] (MNXM1090833) + diphosphate (MNXM11) + AMP (MNXM728294)
Not balanced or not checked.
EC numbers: 6.2.1.54 (D-alanine--[D-alanyl-carrier protein] ligase)

The same reaction in each source database:
- Rhea 55132: holo-[D-alanyl-carrier protein] + D-alanine + ATP = D-alanyl-[D-alanyl-carrier protein] + AMP + diphosphate
